# C1c-C1d:*-C6a:C1a+C1a+C5a-C1a+C1a+C1c; C5a-C1c:*-*:C1c+C6a+O5a-C1d+C6a+O1a
KEGG reaction class RC00469 (atom-type changes at the reaction centre, the different atoms and the matched atoms)

[Substrate-product pairs]
3-Methyl-2-oxobutanoic acid / (R)-3,3-Dimethylmalate

[Reactions]
(R)-3,3-Dimethylmalate + NAD+ <=> 3-Methyl-2-oxobutanoic acid + CO2 + NADH + H+ (R01211)

[Pathways]
Pantothenate and CoA biosynthesis (rn00770)
